Ortholog: ribonuclease T1
KEGG ortholog K01167
Symbol: rnaSA
EC: 4.6.1.24

Functional classification:
  KEGG Orthology (KO) > Brite Hierarchies > Protein families: genetic information processing > Messenger RNA biogenesis
  KEGG Orthology (KO) > Brite Hierarchies > Protein families: genetic information processing > Transfer RNA biogenesis
  Enzymes > 4. Lyases > 4.6  Phosphorus-oxygen lyases > 4.6.1  Phosphorus-oxygen lyases (only sub-subclass identified to date) > 4.6.1.24  ribonuclease T1
  Messenger RNA biogenesis > Prokaryotic type > Bacterial mRNA degradation factors > RNA degradosome components > Ribonucreases
  Transfer RNA biogenesis > Eukaryotic type > 3'processing and CCA adding factors > 3'processing factors
  Transfer RNA biogenesis > Prokaryotic type > 3'processing and CCA adding factors > 3'processing factors

Cross-references:
  GO: 0046589

References:
  Mironova NL et al. RNase T1 mimicking artificial ribonuclease. Nucleic Acids Res 35:2356-67 (2007) PMID:17389642
